galaxolide
Eisenia fetida, Comparative Toxicogenomics Database, MeSH C033119

Galaxolide affects the expression of mRNA:
- CAT (PMID 21281957)

Galaxolide results in decreased expression of mRNA:
- HSP70 (PMID 21281957)
